AR-XRCC5-XRCC6 complex
Homo sapiens, CORUM

The DNA-dependent protein kinase (DNA-PK) complex is best known for its role in DNA repair and has emerged as a part of the transcriptional machinery. The androgen receptor ligand binding domain (AR-LBD) interacts directly with the Ku70 and Ku80 regulatory subunits of DNA-PK in a DNA-independent manner. Ku proteins bind the AR in both the cytoplasm and the nucleus. Ku proteins are recruited in an androgen-dependent manner to the promoter of AR target genes. Ku70 and Ku80 as well as DNA-PK enhance AR activity in transactivation assays. Ku70 and Ku80 have been shown to exert these effects through recycling of transcriptional factors (PMID: 17940184).

Synonyms: AR-Ku complex
Functions: nucleus; cytoplasm; response to testosterone; positive regulation of DNA-templated transcription; cellular response to steroid hormone stimulus
Drugs: Using luciferase reporter gene experiments in XR-V15B cells, it was shown that (the non-FDA approved drug) dihydrotestosterone (DHT) increases the transactivation activity of the AR-XRCC5-XRCC6 complex (PMID: 15640154).
Cell line: LNCaP cells
Purification: coimmunoprecipitation; chromatin immunoprecipitation assay
Reference: PMID 15640154

Subunits (3):
- AR (androgen receptor): Androgen receptor
- XRCC5 (X-ray repair cross complementing 5): X-ray repair cross-complementing protein 5
- XRCC6 (X-ray repair cross complementing 6): X-ray repair cross-complementing protein 6
